MNXR130641: cruzipain

Reaction: 2-Aminobenzoyl-KLR + FFKQ-N-(2,4-dinitrophenyl)ethylenediamine = 2-Aminobenzoyl-KLRFFKQ-N-(2,4-dinitrophenyl)ethylenediamine + H2O
Not balanced or not checked.
Compounds:
- 2-Aminobenzoyl-KLR (MNXM162274; sabiorkM:25697)
- FFKQ-N-(2,4-dinitrophenyl)ethylenediamine (MNXM167735; sabiorkM:26740)
- 2-Aminobenzoyl-KLRFFKQ-N-(2,4-dinitrophenyl)ethylenediamine (MNXM165758; sabiorkM:26741)
- H2O (WATER; mnx:WATER), H2O, charge 0, SMILES [H]O[H]
EC numbers: 3.4.22.51 (cruzipain)

The same reaction in each source database:
- SABIO-RK 11608: H2O + 2-Aminobenzoyl-KLRFFKQ-N-(2,4-dinitrophenyl)ethylenediamine = 2-Aminobenzoyl-KLR + FFKQ-N-(2,4-dinitrophenyl)ethylenediamine
